iCN718: Purine metabolism (De novo)
Organism: Acinetobacter baumannii AYE
14 reactions and 15 genes.

reaction | equation | compartment | EC | gene rule | PMID
Glutamine phosphoribosyldiphosphate amidotransferase | L-Glutamine + H2O + 5-Phospho-alpha-D-ribose 1-diphosphate → L-Glutamate + Diphosphate + 5-Phospho-beta-D-ribosylamine | cytosol | 2.4.2.14 | ABAYE_RS06820 | -
Phosphoribosylamine---glycine ligase | ATP C10H12N5O13P3 + Glycine + 5-Phospho-beta-D-ribosylamine ⇌ ADP C10H12N5O10P2 + N1-(5-Phospho-D-ribosyl)glycinamide + 2 H+ + Phosphate | cytosol | 6.3.4.13 | ABAYE_RS07250 | -
Phosphoribosylglycinamide formyltransferase | 10-Formyltetrahydrofolate + N1-(5-Phospho-D-ribosyl)glycinamide → N2-Formyl-N1-(5-phospho-D-ribosyl)glycinamide + H+ + 5,6,7,8-Tetrahydrofolate | cytosol | 2.1.2.2 | ABAYE_RS04955 or ABAYE_RS11070 | -
Phosphoribosylformylglycinamidine synthase | ATP C10H12N5O13P3 + N2-Formyl-N1-(5-phospho-D-ribosyl)glycinamide + L-Glutamine + H2O → ADP C10H12N5O10P2 + 2-(Formamido)-N1-(5-phospho-D-ribosyl)acetamidine + L-Glutamate + H+ + Phosphate | cytosol | 6.3.5.3 | ABAYE_RS05065 | -
Phosphoribosylformylglycinamidine cyclo-ligase | ATP C10H12N5O13P3 + 2-(Formamido)-N1-(5-phospho-D-ribosyl)acetamidine → ADP C10H12N5O10P2 + 5-amino-1-(5-phospho-D-ribosyl)imidazole + Phosphate | cytosol | 6.3.3.1 | ABAYE_RS04960 | -
Phosphoribosylaminoimidazole carboxylase  ATP dependent | 5-amino-1-(5-phospho-D-ribosyl)imidazole + ATP C10H12N5O13P3 + CO2 + H2O → 5-amino-1-(5-phospho-D-ribosyl)imidazole-4-carboxylate + ADP C10H12N5O10P2 + 2 H+ + Phosphate | cytosol | - | ABAYE_RS19205 and ABAYE_RS19210 | -
Phosphoribosylaminoimidazolesuccinocarboxamide synthase | 5-amino-1-(5-phospho-D-ribosyl)imidazole-4-carboxylate + L-Aspartate + ATP C10H12N5O13P3 ⇌ (S)-2-[5-Amino-1-(5-phospho-D-ribosyl)imidazole-4-carboxamido]succinate + ADP C10H12N5O10P2 + H+ + Phosphate | cytosol | 6.3.2.6 | ABAYE_RS00840 | -
Adenylosuccinate lyase | (S)-2-[5-Amino-1-(5-phospho-D-ribosyl)imidazole-4-carboxamido]succinate ⇌ 5-Amino-1-(5-Phospho-D-ribosyl)imidazole-4-carboxamide + Fumarate | cytosol | 4.3.2.2 | ABAYE_RS05650 | -
Phosphoribosylaminoimidazolecarboxamide formyltransferase | 10-Formyltetrahydrofolate + 5-Amino-1-(5-Phospho-D-ribosyl)imidazole-4-carboxamide ⇌ 5-Formamido-1-(5-phospho-D-ribosyl)imidazole-4-carboxamide + 5,6,7,8-Tetrahydrofolate | cytosol | 2.1.2.3 | ABAYE_RS07255 | -
IMP cyclohydrolase | H2O + IMP ⇌ 5-Formamido-1-(5-phospho-D-ribosyl)imidazole-4-carboxamide | cytosol | 2.1.2.3, 3.5.4.10 | ABAYE_RS07255 | -
Adenylsuccinate lyase | N6-(1,2-Dicarboxyethyl)-AMP ⇌ AMP C10H12N5O7P + Fumarate | cytosol | 4.3.2.2 | ABAYE_RS05650 | -
Adenylosuccinate synthase | L-Aspartate + GTP C10H12N5O14P3 + IMP → N6-(1,2-Dicarboxyethyl)-AMP + GDP C10H12N5O11P2 + 2 H+ + Phosphate | cytosol | 6.3.4.4 | ABAYE_RS12990 | -
IMP dehydrogenase | H2O + IMP + NAD+ → H+ + NADH + Xanthosine 5'-phosphate | cytosol | 1.1.1.205 | ABAYE_RS01355 | -
GMP synthase | ATP C10H12N5O13P3 + L-Glutamine + H2O + Xanthosine 5'-phosphate → AMP C10H12N5O7P + L-Glutamate + GMP C10H12N5O8P + 2 H+ + Diphosphate | cytosol | 6.3.5.2 | ABAYE_RS07665 or ABAYE_RS18570 | -

Genes: ABAYE_RS06820, ABAYE_RS07250, ABAYE_RS05065, ABAYE_RS04955, ABAYE_RS11070, ABAYE_RS04960, ABAYE_RS00840, ABAYE_RS19205, ABAYE_RS19210, ABAYE_RS05650, ABAYE_RS07255, ABAYE_RS12990, ABAYE_RS01355, ABAYE_RS07665, ABAYE_RS18570